PRKCH
Organism: Homo sapiens
Modification: phosphorylation
Protein name: Protein kinase C eta type

Substrates and sites (the sources may list a subunit or partner of the modifying enzyme):
- ANXA1: Ser27 [SIGNOR; PMID 24103589]; Ser27 [SIGNOR; PMID 24103589]
- GSK3A: Ser21 [HPRD, PhosphoSite, SIGNOR, phosphoELM; PMID 11884598]; Ser21 [HPRD, PhosphoSite, SIGNOR, phosphoELM; PMID 11884598]
- GSK3B: Ser9 [HPRD, PhosphoSite, SIGNOR, phosphoELM; PMID 19836308]; Ser9 [HPRD, PhosphoSite, SIGNOR, phosphoELM; PMID 19836308]
- GSTP1: Ser43 [HPRD, PhosphoSite, SIGNOR; PMID 15604283]; Ser43 [HPRD, PhosphoSite, SIGNOR; PMID 15604283]; Ser185 [PhosphoSite, SIGNOR; PMID 15604283]; Ser185 [PhosphoSite, SIGNOR; PMID 15604283]
- ITGB2: Ser745 [HPRD, KEA, PhosphoNetworks, PhosphoSite, SIGNOR, phosphoELM; PMID 11700305]; Ser745 [HPRD, KEA, PhosphoNetworks, PhosphoSite, SIGNOR, phosphoELM; PMID 11700305]; Thr758 [HPRD, KEA, PhosphoSite, SIGNOR, phosphoELM; PMID 11700305, 12682249]; Thr758 [HPRD, KEA, PhosphoSite, SIGNOR, phosphoELM; PMID 11700305, 12682249]
- NOS3: Thr495 [SIGNOR; PMID 24379783]; Thr495 [SIGNOR; PMID 24379783]
- PRKCH: Ser28 [PhosphoSite]; Ser28 [PhosphoSite]; Ser32 [PhosphoSite]; Ser32 [PhosphoSite]; Thr656 [KEA; PMID 18691976]; Thr656 [KEA; PMID 18691976]; Ser675 [KEA; PMID 15964845]; Ser675 [KEA; PMID 15964845]
- PRKD1: Ser738 [HPRD, KEA, PhosphoNetworks, PhosphoSite, SIGNOR, phosphoELM; PMID 10867018, 11741879, 11948398, 15024053, 15383279, 10197446]; Ser738 [HPRD, KEA, PhosphoNetworks, PhosphoSite, SIGNOR, phosphoELM; PMID 10867018, 11741879, 11948398, 15024053, 15383279, 10197446]; Ser742 [HPRD, KEA, PhosphoSite, SIGNOR, phosphoELM; PMID 10867018, 11741879, 11948398, 15024053, 15383279, 10197446]; Ser742 [HPRD, KEA, PhosphoSite, SIGNOR, phosphoELM; PMID 10867018, 11741879, 11948398, 15024053, 15383279, 10197446]
- PRKD2: Ser706 [HPRD, KEA, PhosphoSite, SIGNOR, phosphoELM; PMID 12058027]; Ser706 [HPRD, KEA, PhosphoSite, SIGNOR, phosphoELM; PMID 12058027]; Ser710 [HPRD, KEA, PhosphoSite, SIGNOR, phosphoELM; PMID 12058027]; Ser710 [HPRD, KEA, PhosphoSite, SIGNOR, phosphoELM; PMID 12058027]; Ser876 [HPRD, KEA, PhosphoSite, SIGNOR, phosphoELM; PMID 12058027]; Ser876 [HPRD, KEA, PhosphoSite, SIGNOR, phosphoELM; PMID 12058027]
- PTPN11: Ser580 [KEA; PMID 11781100]; Ser580 [KEA; PMID 11781100]; Ser595 [KEA; PMID 11781100]; Ser595 [KEA; PMID 11781100]
- PTPN7: Ser246 [SIGNOR; PMID 16479000]; Ser246 [SIGNOR; PMID 16479000]